Kim2007 - Crosstalk between Wnt and ERK pathways (BioModels BIOMD0000000149)

Organism: Homo sapiens
Publication: PMID 17237813, doi:10.1007/3-540-36481-1_11
Annotated as: GO:0000165, GO:0060070, KEGG hsa04310, KEGG hsa04010, DOID:9256

Kim2007 - Crosstalk between Wnt and ERK pathways
Experimental studies have shown that both Wnt and the MAPK pathways are involved in the pathogenesis of various kinds of cancers (eg. colorectal cancer). The crosstalk between the two pathways have also been identified. Here, Kim et al., (2007) have integrated the experimental evidences on crosstalk mechanisms between the two pathways into a pathway model, and have identified the existence of a hidden positive feedback loop and suggest that this positive feedback loop might participate in the pathogenesis of colorectal cancer.
This model is described in the article:
A hidden oncogenic positive feedback loop caused by crosstalk between Wnt and ERK pathways.
Kim D, Rath O, Kolch W, Cho KH.
Oncogene 2007 Jul; 26(31): 4571-4579
Abstract:
The Wnt and the extracellular signal regulated-kinase (ERK) pathways are both involved in the pathogenesis of various kinds of cancers. Recently, the existence of crosstalk between Wnt and ERK pathways was reported. Gathering all reported results, we have discovered a positive feedback loop embedded in the crosstalk between the Wnt and ERK pathways. We have developed a plausible model that represents the role of this hidden positive feedback loop in the Wnt/ERK pathway crosstalk based on the integration of experimental reports and employing established basic mathematical models of each pathway. Our analysis shows that the positive feedback loop can generate bistability in both the Wnt and ERK signaling pathways, and this prediction was further validated by experiments. In particular, using the commonly accepted assumption that mutations in signaling proteins contribute to cancerogenesis, we have found two conditions through which mutations could evoke an irreversible response leading to a sustained activation of both pathways. One condition is enhanced production of beta-catenin, the other is a reduction of the velocity of MAP kinase phosphatase(s). This enables that high activities of Wnt and ERK pathways are maintained even without a persistent extracellular signal. Thus, our study adds a novel aspect to the molecular mechanisms of carcinogenesis by showing that mutational changes in individual proteins can cause fundamental functional changes well beyond the pathway they function in by a positive feedback loop embedded in crosstalk. Thus, crosstalk between signaling pathways provides a vehicle through which mutations of individual components can affect properties of the system at a larger scale.
Figure 6 of the reference publication has been reproduced. The model as such reproduces the plots corresponding to the normal conditions. To obtain simulations under 1) beta-cataenin mutation; set V12=0.846 (two-fold of the beta-catenin synthetic rate than the normal system. i.e. 2*0.426), 2) PP2A mutation; set Vmax4=Vmax5=33.75 (three-fourths of the PP2A activity that the normal system. i.e. (3/4)*45). The simulation was performed using Copasi 4.10 (Build 55).

Compartments: cytoplasm (size 1) GO:0005737; nucleus (size 1) GO:0005634

Species
- Dshi: symbol X1; in cytoplasm; initial 100; UniProt Q5TA35 DVL1
- Dsha: symbol X2; in cytoplasm; initial 0; UniProt Q5TA35 DVL1
- APC_ast/Axin_ast/GSK3beta: symbol X3; in cytoplasm; initial 0.0153; UniProt O95996 APC2; UniProt O15169 AXIN1; UniProt P49841 GSK3B; GO:0030877
- APC/Axin/GSK3beta: symbol X4; in cytoplasm; initial 0.0076; UniProt O95996 APC2; UniProt O15169 AXIN1; UniProt P49841 GSK3B; GO:0030877
- GSK3beta [cytoplasm]: symbol X5; initial 49.1372; UniProt P49841 GSK3B
- APC/Axin: symbol X6; in cytoplasm; initial 0.0015; UniProt O95996 APC2; UniProt O15169 AXIN1
- APC: symbol X7; in cytoplasm; initial 96.6019; UniProt O95996 APC2
- bCatenin/APC_Ast/Axin_ast/GSK3beta: symbol X8; in cytoplasm; initial 0.002; UniProt O95996 APC2; UniProt O15169 AXIN1; UniProt P49841 GSK3B; UniProt P35222 CTNNB1; GO:0030877
- bCatenin_ast/APC_ast/Axin_ast/GSK3beta: symbol X9; in cytoplasm; initial 0.002; UniProt O95996 APC2; UniProt O15169 AXIN1; UniProt P49841 GSK3B; UniProt P35222 CTNNB1; GO:0030877
- bCatenin_ast: symbol X10; in cytoplasm; initial 0.9881; UniProt P35222 CTNNB1
- bCatenin: symbol X11; in nucleus; initial 42.7224; UniProt P35222 CTNNB1
- Axin: symbol X12; in cytoplasm; initial 0.0008; UniProt O15169 AXIN1
- TCF: symbol X13; in nucleus; initial 6.1879; UniProt Q9UJU2 LEF1
- bCatenin/TCF: symbol X14; in nucleus; initial 8.8121; UniProt P35222 CTNNB1; UniProt Q9UJU2 LEF1
- bCatenin/APC: symbol X15; in cytoplasm; initial 3.4392; UniProt O95996 APC2; UniProt P35222 CTNNB1
- Rasi: symbol X16; in cytoplasm; initial 200; UniProt P62070 RRAS2
- Rasa: symbol X17; in cytoplasm; initial 0; UniProt P62070 RRAS2
- Raf-1: symbol X18; in cytoplasm; initial 112.558; UniProt P04049 RAF1
- Raf-1_ast: symbol X19; in cytoplasm; initial 6.486; UniProt P04049 RAF1
- MEK: symbol X20; in cytoplasm; initial 296.114; UniProt Q02750 MAP2K1
- MEK_ast: symbol X21; in cytoplasm; initial 3.8863; UniProt Q02750 MAP2K1
- ERK: symbol X22; in cytoplasm; initial 297.89; UniProt P28482 MAPK1
- ERK_ast: symbol X23; in cytoplasm; initial 2.1103; UniProt P28482 MAPK1
- Raf1/RKIP: symbol X24; in cytoplasm; initial 180.959; UniProt P04049 RAF1; UniProt P30086 PEBP1
- RKIP: symbol X25; in cytoplasm; initial 418.179; UniProt P30086 PEBP1
- RKIP_ast: symbol X26; in cytoplasm; initial 0.8619; UniProt P30086 PEBP1
- unknown molecule X: symbol X27; in cytoplasm; initial 10.263
- GSK3beta [cytoplasm]: symbol X28; initial 0.85544; UniProt P49841 GSK3B

Reactions
1. Dishevelled activation: Dshi => Dsha
   rate = cytoplasm * k1 * X1 * W
   GO:0017147
2. Dishevelled inactivation: Dsha => Dshi
   rate = cytoplasm * k2 * X2
   GO:0030111
3. Dishevelled mediated GSK/Axin/APC complex disassembly: APC/Axin/GSK3beta => APC/Axin + GSK3beta [cytoplasm] (X5)
   modifier: Dsha (raises the rate)
   rate = cytoplasm * k3 * X2 * X4
   GO:0030177
4. Activation of GSK/Axin/APC complex: APC/Axin/GSK3beta => APC_ast/Axin_ast/GSK3beta
   rate = cytoplasm * k4 * X4
   GO:0004674, EC 2.7.11.26
5. Inactivation of GSK/Axin/APC complex: APC_ast/Axin_ast/GSK3beta => APC/Axin/GSK3beta
   rate = cytoplasm * k5 * X3
   GO:0016311
6. GSK/Axin/APC complex reassembly: APC/Axin + GSK3beta [cytoplasm] (X5) <=> APC/Axin/GSK3beta
   rate = cytoplasm * (k_plus6 * X5 * X6 - k_minus6 * X4)
   GO:0043623
7. Axin/APC complex formation: Axin + APC <=> APC/Axin
   rate = cytoplasm * (k_plus7 * X7 * X12 - k_minus7 * X6)
   GO:0005515
8. bCatenin binding to GSK/Axin/APC complex: bCatenin + APC_ast/Axin_ast/GSK3beta <=> bCatenin/APC_Ast/Axin_ast/GSK3beta
   rate = cytoplasm * (k_plus8 * X3 * X11 - k_minus8 * X8)
   GO:0008013
9. bCatenin phosphorylation: bCatenin/APC_Ast/Axin_ast/GSK3beta => bCatenin_ast/APC_ast/Axin_ast/GSK3beta
   rate = cytoplasm * k9 * X8
   EC 2.7.11.26, GO:0004674
10. GSK.Axin/APC/bCatenin complex disassembly: bCatenin_ast/APC_ast/Axin_ast/GSK3beta => APC_ast/Axin_ast/GSK3beta + bCatenin_ast
   rate = cytoplasm * k10 * X9
   GO:0043624
11. Phosphorylated bCatenin degradation: bCatenin_ast => (nothing)
   rate = cytoplasm * k11 * X10
   GO:0030163
12. bCatenin synthesis: (nothing) => bCatenin
   rate = cytoplasm * V12
   GO:0006417
13. Unphosphorylated bCatenin degradation: bCatenin => (nothing)
   rate = nucleus * k13 * X11
   GO:0030163
14. Axin synthesis: (nothing) => Axin
   modifiers: bCatenin (raises the rate), bCatenin/TCF (raises the rate)
   rate = nucleus * (k14 + k21 * (X11 + X14))
   GO:0045727
15. Axin degradation: Axin => (nothing)
   rate = cytoplasm * k15 * X12
   GO:0030163
16. bCatenin/TCF complex formation: TCF + bCatenin <=> bCatenin/TCF
   rate = nucleus * (k_plus16 * X11 * X13 - k_minus16 * X14)
   GO:0008134, GO:0008013
17. APC/bCatenin complex formation: bCatenin + APC <=> bCatenin/APC
   rate = cytoplasm * (k_plus17 * X7 * X11 - k_minus17 * X15)
   GO:0005515
18. Ras activation: Rasi => Rasa
   modifier: ERK_ast
   rate = cytoplasm * Vmax1 * X16 * W / (Km1 + X16) * Ki / (Ki + X23)
   GO:0032856
19. Ras inactivation: Rasa => Rasi
   rate = cytoplasm * Vmax2 * X17 / (Km2 + X17)
   GO:0032318
20. Raf activation: Raf-1 => Raf-1_ast
   modifier: Rasa (raises the rate)
   rate = cytoplasm * kcat1 * X17 * X18 / (Km3 + X18)
   GO:0000185
21. Raf inactivation: Raf-1_ast => Raf-1
   rate = cytoplasm * Vmax3 * X19 / (Km4 + X19)
   GO:0051390
22. MEK activation: MEK => MEK_ast
   modifier: Raf-1_ast (raises the rate)
   rate = cytoplasm * kcat2 * X19 * X20 / (Km5 + X20)
   EC 2.7.11.1, GO:0004709, GO:0000186
23. MEK inactivation: MEK_ast => MEK
   rate = cytoplasm * Vmax4 * X21 / (Km6 + X21)
   GO:0051389
24. ERK activation: ERK => ERK_ast
   modifier: MEK_ast (raises the rate)
   rate = cytoplasm * kcat3 * X21 * X22 / (Km7 + X22)
   GO:0000187, GO:0004708, EC 2.7.12.2
25. ERK inactivation: ERK_ast => ERK
   rate = cytoplasm * Vmax5 * X23 / (Km8 + X23)
   GO:0000188
26. Raf/RKIP complex disassembly: Raf1/RKIP => Raf-1 + RKIP_ast
   modifier: ERK_ast (raises the rate)
   rate = cytoplasm * kcat4 * X23 * X24 / (Km9 + X24)
   GO:0043624
27. Raf-RKIP complex formation: Raf-1 + RKIP <=> Raf1/RKIP
   rate = cytoplasm * (k18 * X18 * X25 - k19 * X24)
   GO:0005515
28. RKIP dephosphorylation: RKIP_ast => RKIP
   rate = cytoplasm * Vmax6 * X26 / (Km10 + X26)
   GO:0016311
29. Unknown factor-X formation: (nothing) => unknown molecule X
   modifier: bCatenin/TCF (raises the rate)
   rate = cytoplasm * kcat5 * X14^n1 / (Km11^n1 + X14^n1)
   GO:0045727
30. Factor-X degradation: unknown molecule X => (nothing)
   rate = cytoplasm * k20 * X27
   GO:0030163
31. Factor-X mediated Raf activation: Raf-1 => Raf-1_ast
   modifier: unknown molecule X (raises the rate)
   rate = cytoplasm * kcat6 * X27 * X18 / (Km12 + X18)
   GO:0000185
32. ERK mediated GSK3beta phosphorylation: GSK3beta [cytoplasm] (X5) => GSK3beta [cytoplasm] (X28)
   modifier: ERK_ast (raises the rate)
   rate = cytoplasm * kcat7 * X23 * X5 / (Km13 + X5)
   EC 2.7.11.24, GO:0004707, GO:0016310
33. GSK3beta dephosphorylation: GSK3beta [cytoplasm] (X28) => GSK3beta [cytoplasm] (X5)
   rate = cytoplasm * Vmax7 * X28 / (Km14 + X28)
   GO:0016311

Rules and equations
- X13X14 = X13 + X14

Parameters
k1 = 0.182; W = 0; k2 = 0.0182; k3 = 0.05; k4 = 0.267; k5 = 0.133; k_plus6 = 0.0909; k_minus6 = 0.909; k_plus7 = 1; k_minus7 = 50; k_plus8 = 1; k_minus8 = 120
k9 = 206; k10 = 206; k11 = 0.417; V12 = 0.423; k13 = 0.000257; k14 = 8.22e-05; k21 = 1e-06; k15 = 0.167; k_plus16 = 1; k_minus16 = 30; k_plus17 = 1; k_minus17 = 1200
Vmax1 = 150; Km1 = 10; Ki = 9; Vmax2 = 15; Km2 = 8; kcat1 = 1.5; Km3 = 15; Vmax3 = 45; Km4 = 15; kcat2 = 1.5; Km5 = 15; Vmax4 = 45
Km6 = 15; kcat3 = 1.5; Km7 = 15; Vmax5 = 45; Km8 = 15; kcat4 = 1.5; Km9 = 9; k18 = 0.15; k19 = 39; Vmax6 = 45; Km10 = 12; kcat5 = 0.6
n1 = 2; Km11 = 15; k20 = 0.015; kcat6 = 1.5; Km12 = 15; kcat7 = 1.5; Km13 = 15; Vmax7 = 45; Km14 = 15; flag_for_wnt_signal = 0

Events
- event_0000001: when time >= 500 and time <= 1000, set W = 1
- event_0000002: when time > 1000, set W = 0